Organism: Homo sapiens
Source: CORUM
Cell line: HeLa cells, HEK293 cells
Purification: anti tag coimmunoprecipitation; fluorescence microscopy
Reference: PMID 17765891

Subunits (2):
- DGCR8 (DGCR8 microprocessor complex subunit): Microprocessor complex subunit DGCR8
- NUCLEOLIN (nucleolin multifunctional protein): Nucleolin

Complex: DGCR8-NCL complex
The authors demonstrated that certain RNA may be involved in the interaction between DGCR8 and Nucleolin, and removal of RNA induces dissociation of these two proteins. The results suggest that DGCR8 may be involved in maturation of miRNA at the nucleolus and nucleoplasm with Nucleolin.
Functions: RNA binding; nucleolus; RNA processing
